Interaction network of lipid metabolism-associated pathways and key genes
DNA Methylation and Subgenome Dominance Reveal the Role of Lipid Metabolism in Jinhu Grouper Heterosis. Yang Liu, et al. Int J Mol Sci. 2024 Sep;25(17). PMC11396105, F10

Interaction network of lipid metabolism-associated pathways and key genes. The different colors box and circle background represented associated genes and pathways, respectively. The red box genes represented DNA methylation, and the hub genes were magnified and noted by dashed red circles. If the gene belonged to the pathway, the connection line color was the same as the background color of the pathway

Text mining of the figure suggests these Homo sapiens genes: PIK3CA, MEGF8, ITGA6, ACOT4, ACOT2, BAAT, ACSS2, POMC, IGFBP7, CPT2, ACSBG2, CD36, GHS, FABP7, IGFBP3, DGAT1, IGFBP5, MAPK9, ACACB, FABP1, FABP3, DGAT2
